2-Methoxy-6-Polyprenyl-14-Benzoquinols (cpd21885) in ModelSEED biochemistry

formula C12H15O3R, charge 0; SMILES *C/C(C)=C/Cc1cc(O)cc(OC)c1O

Synonyms: a 2-methoxy-6-all-trans-polyprenyl-1,4-benzoquinol

MetaCyc 2-Methoxy-6-Polyprenyl-14-Benzoquinols

Formed in:
- NADPH + O2 + H+ + 2-Methoxy-6-polyprenyl-phenols <=> H2O + NADP + 2-Methoxy-6-Polyprenyl-14-Benzoquinols (rxn45345)
Consumed in:
- S-Adenosyl-L-methionine + 2-Methoxy-6-Polyprenyl-14-Benzoquinols <=> S-Adenosyl-homocysteine + H+ + 6Methoxy5Methyl2Polyprenyl14Benzoquinol (rxn22107, EC 2.1.1.201)